HcpR regulon
Thermotoga naphthophila RKU-10, RegPrecise 3

Biological process: Nitrosative stress response
Effector: Nitric oxide
Regulator family: CRP
Regulator locus tag: Tnap_1598
Regulog: HcpR - Thermotogales
Regulator type: Transcription factor
Regulation mode: activator
Size: 2 genes in 2 operons
Method: comparative genomics reconstruction; positions are relative to the first gene's start codon

Regulated operons:
- hcp. Site: CTCGTAACAATTGTTACAGA at -81 (score 6.3). Genes: hcp (Tnap_1597): Hydroxylamine reductase (EC 1.7.-.-).
- hcpR. Site: TCTGTAACAATTGTTACGAG at -28 (score 6.3). Genes: hcpR (Tnap_1598): Transcriptional regulator HcpR, Crp/Fnr family.
